SEMA3F (sema domain, immunoglobulin domain (Ig), short basic domain, secreted, (semaphorin) 3F)
Signalling relations curated in SPIKE. Organism: Homo sapiens.

Interacts with: UBA1 (IP) [PMID 16169070, 16713569]; SLC35G2 (Y2H) [PMID 16169070, 17145710]